Acenaphthoquinone (cpd01816) in ModelSEED biochemistry

formula C12H6O2, charge 0, mass 182.0; SMILES O=C1C(=O)c2cccc3cccc1c23; InChIKey AFPRJLBZLPBTPZ-UHFFFAOYSA-N

Synonyms: 1,2-Diketoacenaphthene; 1,2-acenaphthenedione; 1,2-acenaphthenequinone; 1,2-acenaphthylenedione; ACENAPHTHENEQUINONE; AcQ; Acenaphthenequinone; Aq

KEGG C02807; MetaCyc ACENAPHTHENEQUINONE; ChEBI 15342

Formed in:
- 2 NADP + (+/-)-trans-Acenaphthene-1,2-diol <=> 2 NADPH + 2 H+ + Acenaphthoquinone (rxn02850, EC 1.10.1.1)
- NADP + (+/-)-trans-Acenaphthene-1,2-diol => NADPH + 3 H+ + Acenaphthoquinone (rxn16997, EC 1.10.1.1)
- 2 NADP + (+-)-trans-acenaphthene-1,2-diol <=> 2 NADPH + 2 H+ + Acenaphthoquinone (rxn49464)